Organism: Escherichia coli (strain SMS-3-5 / SECEC)

Sub-pathway: CO(2) and formate from oxalate
Step 1 of 2: Formyl-CoA:oxalate CoA-transferase, gene frc (EcSMS35_2524), UniProt B1LMH0, EC 2.8.3.16
  formyl-CoA + oxalate = oxalyl-CoA + formate [RHEA:16545]
  Function: Involved in the catabolism of oxalate and in the adapatation to low pH via the induction of the oxalate-dependent acid tolerance response (ATR). Catalyzes the transfer of the CoA moiety from formyl-CoA to oxalate (By similarity).
  Evidence for the pathway: by sequence model

Pathway: oxalate degradation (metabolic intermediate degradation) in Escherichia coli (strain SMS-3-5 / SECEC).
